Alkaloid biosynthesis in Narcissus aff. pseudonarcissus MK-2014 (Daffodil)

Class: Alkaloid biosynthesis

Member: Noroxomaritidine synthase, gene Cyp96T1, UniProt A0A140IL90, EC 1.14.19.50
  4'-O-methylnorbelladine + reduced [NADPH--hemoprotein reductase] + O2 = (10bS,4aR)-noroxomaritidine + oxidized [NADPH--hemoprotein reductase] + 2 H2O + H(+) [RHEA:51264] PMID:26941773
  4'-O-methylnorbelladine + reduced [NADPH--hemoprotein reductase] + O2 = (10bR,4aS)-noroxomaritidine + oxidized [NADPH--hemoprotein reductase] + 2 H2O + H(+) [RHEA:51260] PMID:26941773
  Cofactors: heme
  Location: Membrane; Single-pass membrane protein
  Evidence for the pathway: experimental (PMID:26941773)
Member: Noroxomaritidine synthase 2, gene Cyp96T2, UniProt A0A140IL91, EC 1.14.19.50
  4'-O-methylnorbelladine + reduced [NADPH--hemoprotein reductase] + O2 = (10bR,4aS)-noroxomaritidine + oxidized [NADPH--hemoprotein reductase] + 2 H2O + H(+) [RHEA:51260]
  4'-O-methylnorbelladine + reduced [NADPH--hemoprotein reductase] + O2 = (10bS,4aR)-noroxomaritidine + oxidized [NADPH--hemoprotein reductase] + 2 H2O + H(+) [RHEA:51264]
  Cofactors: heme
  Location: Membrane; Single-pass membrane protein
  Evidence for the pathway: by similarity
Member: Noroxomaritidine synthase 3, gene Cyp96T3, UniProt A0A140IL92, EC 1.14.19.50
  4'-O-methylnorbelladine + reduced [NADPH--hemoprotein reductase] + O2 = (10bR,4aS)-noroxomaritidine + oxidized [NADPH--hemoprotein reductase] + 2 H2O + H(+) [RHEA:51260]
  4'-O-methylnorbelladine + reduced [NADPH--hemoprotein reductase] + O2 = (10bS,4aR)-noroxomaritidine + oxidized [NADPH--hemoprotein reductase] + 2 H2O + H(+) [RHEA:51264]
  Cofactors: heme
  Location: Membrane; Single-pass membrane protein
  Evidence for the pathway: by similarity
Member: Norbelladine 4'-O-methyltransferase, gene N4OMT, UniProt A0A077EWA5, EC 2.1.1.336
  norbelladine + S-adenosyl-L-methionine = 4'-O-methylnorbelladine + S-adenosyl-L-homocysteine + H(+) [RHEA:51268] PMID:14109227, PMID:25061748
  Cofactors: Mg(2+)
  Function: 4'-O-methyltransferase converting norbelladine to 4'-O-methylnorbelladine. 4'-O-methylnorbelladine is a precursor to all Amaryllidaceae alkaloids such as galanthamine, lycorine and haemanthamine, and including haemanthamine- and crinamine-type alkaloids, promising anticancer agents. Can use norbelladine, N-methylnorbelladine and dopamine as substrate, but not caffeic acid, vanillin, 3,4-dihydroxybenzaldehyde and tyramine.
  Evidence for the pathway: experimental (PMID:25061748)
Member: Norbelladine 4'-O-methyltransferase 2, gene N4OMT2, UniProt A0A077EW86, EC 2.1.1.336
  norbelladine + S-adenosyl-L-methionine = 4'-O-methylnorbelladine + S-adenosyl-L-homocysteine + H(+) [RHEA:51268]
  Cofactors: Mg(2+)
  Function: 4'-O-methyltransferase converting norbelladine to 4'-O-methylnorbelladine (By similarity). 4'-O-methylnorbelladine is a precursor to all Amaryllidaceae alkaloids such as galanthamine, lycorine and haemanthamine, and including haemanthamine- and crinamine-type alkaloids, promising anticancer agents (By similarity).
  Evidence for the pathway: by similarity
Member: Norbelladine 4'-O-methyltransferase 3, gene N4OMT3, UniProt A0A077EYL8, EC 2.1.1.336
  norbelladine + S-adenosyl-L-methionine = 4'-O-methylnorbelladine + S-adenosyl-L-homocysteine + H(+) [RHEA:51268]
  Cofactors: Mg(2+)
  Evidence for the pathway: by similarity
Member: Norbelladine 4'-O-methyltransferase 4, gene N4OMT4, UniProt A0A077ES70, EC 2.1.1.336
  norbelladine + S-adenosyl-L-methionine = 4'-O-methylnorbelladine + S-adenosyl-L-homocysteine + H(+) [RHEA:51268]
  Cofactors: Mg(2+)
  Function: 4'-O-methyltransferase converting norbelladine to 4'-O-methylnorbelladine (By similarity). 4'-O-methylnorbelladine is a precursor to all Amaryllidaceae alkaloids such as galanthamine, lycorine and haemanthamine, and including haemanthamine- and crinamine-type alkaloids, promising anticancer agents (By similarity).
  Evidence for the pathway: by similarity
Member: Norbelladine 4'-O-methyltransferase 5, gene N4OMT5, UniProt A0A077ESS0, EC 2.1.1.336
  norbelladine + S-adenosyl-L-methionine = 4'-O-methylnorbelladine + S-adenosyl-L-homocysteine + H(+) [RHEA:51268]
  Cofactors: Mg(2+)
  Function: 4'-O-methyltransferase converting norbelladine to 4'-O-methylnorbelladine (By similarity). 4'-O-methylnorbelladine is a precursor to all Amaryllidaceae alkaloids such as galanthamine, lycorine and haemanthamine, and including haemanthamine- and crinamine-type alkaloids, promising anticancer agents (By similarity).
  Evidence for the pathway: by similarity
Member: Noroxomaritidine/norcraugsodine reductase, gene NR, UniProt A0A1C9II22, EC 1.1.1.-
  (10bR,4aS)-noroxomaritidine + NADPH + H(+) => (10bR,4aS)-oxomaritidine + NADP(+) [RHEA:63196] PMID:27252378
  (10bS,4aR)-noroxomaritidine + NADPH + H(+) => (10bS,4aR)-oxomaritidine + NADP(+) [RHEA:63200] PMID:27252378
  Evidence for the pathway: experimental (PMID:27252378)
